Reaction: 1 2 diacylglycerol lactis specific (MNXM1091586) + 100 ATP (MNXM3) = Phosphatidic acid Lactis specific (MNXM1093593) + 100 ADP (MNXM40333)
Not balanced or not checked.
Compounds:
- 1 2 diacylglycerol lactis specific (MNXM1091586; biggM:12dgr_LLA)
- ATP (MNXM3; chebi:30616), C10H12N5O13P3, charge -4, SMILES NC1=NC=NC2=C1N=CN2[C@@H]1O[C@H](COP(=O)([O-])OP(=O)([O-])OP(=O)([O-])[O-])[C@@H](O)[C@H]1O
- Phosphatidic acid Lactis specific (MNXM1093593; biggM:pa_LLA)
- ADP (MNXM40333; chebi:456216), C10H12N5O10P2, charge -3, SMILES NC1=NC=NC2=C1N=CN2[C@@H]1O[C@H](COP(=O)([O-])OP(=O)([O-])[O-])[C@@H](O)[C@H]1O

The same reaction in each source database:
- BiGG: ADP C10H12N5O10P2 + H+ + 0.01 Phosphatidic acid  Lactis specific = ATP C10H12N5O13P3 + 0.01 1 2 diacylglycerol  lactis specific

Names: Diacylglycerol kinase Lactis specific

Source identifiers: BiGG DAGK_LLA
MetaNetX MNXR155611
